Decreased, Apoptosis (Epithelial Cells)
Key event 1183, AOP-Wiki

Level of organisation: Cellular
Cell type: epithelial cell
Component: process apoptotic process (GO:0006915), action decreased
Upstream events: Altered, Protein Production; Agonism, Androgen receptor
Downstream events: Increased, Ductal Hyperplasia; Alterations, Cellular proliferation / hyperplasia

Part of:
- Estrogen receptor activation leading to breast cancer (AOP 200, as key event)
- Androgen receptor activation leading to prostate cancer (AOP 495, as key event)